Pathway figure: The regulation of Torso- and EGFR-dependent responses in the Drosophila blastoderm embryo
Paper: The Capicua repressor – a general sensor of RTK signaling in development and disease. Gerardo Jiménez, et al. J Cell Sci. 2012 Mar 15;125(6):1383-1391. PMC3336375, F4
Automatic matches of the figure's words to Drosophila melanogaster gene names (unchecked): cic, Egfr, ras, dl, Delta, bcd, lilli, hkb, ind

Caption: Model for the regulation of Torso- and EGFR-dependent responses in the Drosophila blastoderm embryo. Both RTK pathways are activated almost simultaneously but in different spatial domains, marked with grey (Torso) and blue (EGFR). In each case, Ras-MAPK signaling induces the expression of specific genes, such as hkb (Torso) or ind (EGFR). Both responses depend on CIC activity – CIC represses hkb and ind expression outside of their normal domains, whereas the RTK signals counteract CIC repression and allow activation by different factors. One direct activator of ind is Dorsal (DL) (; ), whereas hkb expression possibly requires the binding of BCD and LILLI activators to its enhancer (; ). The combination of CIC derepression and distinct activation inputs regulates specific hkb and ind expression downstream of each pathway. Note, however, that EGFR signaling might also have a direct positive input on ind expression (dashed arrow affecting a hypothetical factor X), as seen for mirr and argos regulation. Patterns of lacZ expression directed by hkb and ind enhancers are shown below (; ). Parts of this figure have been modified with permission from Ajuria et al. ().
